Organism: Homo sapiens

Receptors in cell-cell communication lists:
- SLC13A5 (Na(+)/citrate cotransporter): listed by MEBOCOST; metabolite transporter; PMID 31882442
- SLC1A3 (Excitatory amino acid transporter 1): listed by MEBOCOST; metabolite transporter

Ligand: Malic acid